Ethionamide
Macaca mulatta, Comparative Toxicogenomics Database, MeSH D005000

Effects on cell and tissue processes:
- Ethionamide results in decreased cellular metabolic process, in Hepatocytes, Cells, Cultured (PMID 34509578)
